pou1f1 (ZFIN:ZDB-GENE-040630-7)
Organism: Danio rerio
Type: Gene Ontology causal activity model

Annotated activities:
- pou1f1 acts causally upstream of or within cell fate specification [PMID 14752054, PMID 14988429]